microRNA: hsa-miR-6874-5p
Species: Homo sapiens
Database: miRTarBase
Content: experimentally tested microRNA to target interactions; genes are those of the organism named

Weak evidence from HITS-CLIP, PMID 19536157 (2):
GBP4 RPP14

Weak evidence from HITS-CLIP, PMID 23313552 (1):
CCDC77

Weak evidence from HITS-CLIP, PMID 23824327 (3):
- ARSB (arylsulfatase B)
- SEC14L4 (SEC14 like lipid binding 4)
- DNTTIP2 (deoxynucleotidyltransferase terminal interacting protein 2)

Weak evidence from HITS-CLIP, PMID 24906430 (1):
TNS4

Weak evidence from HITS-CLIP, PMID 27418678 (3):
- RAB21 (RAB21, member RAS oncogene family)
- TRIM38 (tripartite motif containing 38)
- UQCRFS1 (ubiquinol-cytochrome c reductase, Rieske iron-sulfur polypeptide 1)

Weak evidence from HITS-CLIP, PMID 28735896 (7):
- MAP6D1 (MAP6 domain containing 1)
- THRB (thyroid hormone receptor beta)
- HSF2 (heat shock transcription factor 2)
- MMP17 (matrix metallopeptidase 17)
- PTPRT (protein tyrosine phosphatase receptor type T)
- APOM (apolipoprotein M)
- ANXA6 (annexin A6)

Weak evidence from PAR-CLIP, PMID 20371350 (3):
- MIDN (midnolin)
- IFT140 (intraflagellar transport 140)
- OTUD7B (OTU deubiquitinase 7B)

Weak evidence from PAR-CLIP, PMID 21572407 (3):
MRE11, PNISR, SLC7A11

Weak evidence from PAR-CLIP, PMID 22291592 (1):
CDH7

Weak evidence from PAR-CLIP, PMID 23446348 (1):
- MAPK1IP1L (mitogen-activated protein kinase 1 interacting protein 1 like)

Weak evidence from PAR-CLIP, PMID 23592263 (9):
ABL2, ANKEF1, ASB1, CCND1, EMC7, FNDC3B, KIF21B, PDRG1, SUPT16H

Weak evidence from PAR-CLIP, PMID 24398324 (2):
PSMD7, TXNIP

Weak evidence from PAR-CLIP, PMID 26701625 (7):
CDKN1A, GPAT4, ISY1-RAB43, MTMR10, NPR1, RAB43, TMEM41B

Weak evidence from PAR-CLIP, PMID 27292025 (7):
- CDC34 (cell division cycle 34, ubiquitin conjugating enzyme)
- FDXACB1 (ferredoxin-fold anticodon binding domain containing 1)
- GGCX (gamma-glutamyl carboxylase)
- HSD17B13 (hydroxysteroid 17-beta dehydrogenase 13)
- IGSF8 (immunoglobulin superfamily member 8)
- TGS1 (trimethylguanosine synthase 1)
- TXNL4B (thioredoxin like 4B)
